# probable enterotoxin A
KEGG ortholog K11059
Symbol: entA
